Kinetic measurements of one enzymatic reaction
Acremonium persicinum: glucan endo-1,6-beta-glucosidase (EC 3.2.1.75). Source: Purification and characterization of an extracellular (1 --> 6)-beta-glucanase from the filamentous fungus Acremonium persicinum (PMID 8670160).
  - forward direction; rate law Michaelis-Menten; pH 5, 40 °C; Km(Lutean) 1.38 mg/ml, concentration(Lutean) 0.2 to 10 mg/ml

Reaction: H2O + Lutean <-> Unknown (SABIO-RK)